iEC1349_Crooks: Murein Biosynthesis
Organism: Escherichia coli ATCC 8739
15 reactions and 10 genes.
The model file names no subsystems; reactions are grouped by the subsystem or pathway that their identifiers have in BiGG, VMH, KEGG or MetaCyc, so a group may be only a fragment of its pathway.

- 2 Undecaprenyl-diphospho-N-acetylmuramoyl-(N-acetylglucosamine)-L-ala-D-glu-meso-2,6-diaminopimeloyl-D-ala-D-ala [cytosol] => 2 H+ [cytosol] + Two linked disacharide pentapeptide murein units (uncrosslinked, middle of chain) [periplasm] + 2 Undecaprenyl diphosphate [cytosol]. Murein polymerizing transglycosylase, encoded by (ECOLC_RS01690 and ECOLC_RS13575) or (ECOLC_RS18855 and ECOLC_RS13575) or (ECOLC_RS13575 and ECOLC_RS06225).
- H2O + Two linked disacharide pentapeptide murein units (uncrosslinked, middle of chain) => D-Alanyl-D-alanine + Two linked disacharide pentapeptide and tripeptide murein units (uncrosslinked, middle of chain) in the periplasm. Murein L,D-carboxypeptidase (murein5p5p) (periplasm) (EC 3.4.17.13), no gene assigned.
- H2O + Two linked disacharide pentapeptide and tripeptide murein units (uncrosslinked, middle of chain) => D-Alanine + Two linked disacharide tetrapeptide and tripeptide murein units (uncrosslinked, middle of chain) in the periplasm. Murein D,D-carboxypeptidase (murein5p3p) (periplasm) (EC 3.4.16.4), encoded by ECOLC_RS16220 or ECOLC_RS02750 or ECOLC_RS15040 or ECOLC_RS08710.
- H2O + Two linked disacharide tetrapeptide and tripeptide murein units (uncrosslinked, middle of chain) => D-Alanine + Two linked disacharide tripeptide murein units (uncrosslinked, middle of chain) in the periplasm. Murein L,D-carboxypeptidase (murein4p3p) (periplasm) (EC 3.4.17.13), no gene assigned.
- H2O + Two linked disacharide pentapeptide murein units (uncrosslinked, middle of chain) => D-Alanine + Two linked disacharide pentapeptide and tetrapeptide murein units (uncrosslinked, middle of chain) in the periplasm. Murein D,D-carboxypeptidase (murein5p5p) (periplasm) (EC 3.4.16.4), encoded by ECOLC_RS16220 or ECOLC_RS02750 or ECOLC_RS15040 or ECOLC_RS08710.
- H2O + Two linked disacharide pentapeptide and tetrapeptide murein units (uncrosslinked, middle of chain) => D-Alanine + Two linked disacharide tetrapeptide murein units (uncrosslinked, middle of chain) in the periplasm. Murein D,D-carboxypeptidase (murein5p4p) (periplasm) (EC 3.4.16.4), encoded by ECOLC_RS16220 or ECOLC_RS02750 or ECOLC_RS15040 or ECOLC_RS08710.
- H2O + Two linked disacharide tetrapeptide murein units (uncrosslinked, middle of chain) => D-Alanine + Two linked disacharide tetrapeptide and tripeptide murein units (uncrosslinked, middle of chain) in the periplasm. Murein L,D-carboxypeptidase (murein4p4p) (periplasm) (EC 3.4.17.13), no gene assigned.
- Two linked disacharide pentapeptide murein units (uncrosslinked, middle of chain) [periplasm] + Undecaprenyl-diphospho-N-acetylmuramoyl-(N-acetylglucosamine)-L-ala-D-glu-meso-2,6-diaminopimeloyl-D-ala-D-ala [cytosol] => H+ [cytosol] + Three linked disacharide pentapeptide murein units (uncrosslinked, middle of chain) [periplasm] + Undecaprenyl diphosphate [cytosol]. Murein polymerizing transglycosylase 2 (three linked units), encoded by (ECOLC_RS01690 and ECOLC_RS13575) or (ECOLC_RS18855 and ECOLC_RS13575) or (ECOLC_RS13575 and ECOLC_RS06225).
- Three linked disacharide pentapeptide murein units (uncrosslinked, middle of chain) => 2 D-Alanine + Three disacharide linked murein units (pentapeptide crosslinked tetrapeptide (A2pm->D-ala) tetrapeptide corsslinked tetrapeptide (A2pm->D-ala)) (middle of chain) in the periplasm. Murein crosslinking transpeptidase 1A:(A2pm->D-ala) (periplasm), encoded by ECOLC_RS19185 or ECOLC_RS16205 or ECOLC_RS01690 or ECOLC_RS18855.
- H2O + Three disacharide linked murein units (pentapeptide crosslinked tetrapeptide (A2pm->D-ala) tetrapeptide corsslinked tetrapeptide (A2pm->D-ala)) (middle of chain) => D-Alanine + Three disacharide linked murein units (tetrapeptide crosslinked tetrapeptide (A2pm->D-ala) & tetrapeptide corsslinked tetrapeptide (A2pm->D-ala)) (middle of chain) in the periplasm. Murein D,D-carboxypeptidase (murein5px4px4p) (periplasm) (EC 3.4.16.4), encoded by ECOLC_RS16220 or ECOLC_RS02750 or ECOLC_RS15040 or ECOLC_RS08710.
- Two linked disacharide pentapeptide murein units (uncrosslinked, middle of chain) => D-Alanine + Two disacharide linked murein units, pentapeptide crosslinked tetrapeptide (A2pm->D-ala) (middle of chain) in the periplasm. Murein crosslinking transpeptidase 1A:(A2pm->D-ala) (periplasm), encoded by ECOLC_RS19185 or ECOLC_RS16205 or ECOLC_RS18855 or ECOLC_RS01690.
- H2O + Two disacharide linked murein units, pentapeptide crosslinked tetrapeptide (A2pm->D-ala) (middle of chain) => D-Alanyl-D-alanine + Two disacharide linked murein units, tripeptide crosslinked tetrapeptide (A2pm->D-ala) (middle of chain) in the periplasm. Murein L,D-carboxypeptidase (murein5px4p) (periplasm) (EC 3.4.17.13), no gene assigned.
- H2O + Two disacharide linked murein units, pentapeptide crosslinked tetrapeptide (A2pm->D-ala) (middle of chain) => D-Alanine + Two disacharide linked murein units, tetrapeptide corsslinked tetrapeptide (A2pm->D-ala) (middle of chain) in the periplasm. Murein D,D-carboxypeptidase (murein5px4p) (periplasm) (EC 3.4.16.4), encoded by ECOLC_RS16220 or ECOLC_RS02750 or ECOLC_RS15040 or ECOLC_RS08710.
- Two linked disacharide pentapeptide murein units (uncrosslinked, middle of chain) => D-Alanyl-D-alanine + Two disacharide linked murein units, pentapeptide corsslinked tripeptide (A2pm->A2pm) (middle of chain) in the periplasm. Murein crosslinking transpeptidase 1B:(A2pm->A2pm) (periplasm), encoded by ECOLC_RS18855 or ECOLC_RS01690.
- H2O + Two disacharide linked murein units, pentapeptide corsslinked tripeptide (A2pm->A2pm) (middle of chain) => D-Alanyl-D-alanine + Two disacharide linked murein units, tripeptide crosslinked tripeptide (A2pm->A2pm) (middle of chain) in the periplasm. Murein L,D-carboxypeptidase (murein5px3p) (periplasm) (EC 3.4.17.13), no gene assigned.